CD22: pathway-derived functional interactions
Reactome functional interaction network. Organism: Homo sapiens.

CD22 acts on [activation, same complex, shared input] PTPN6.
CD22 inhibits (-) [inhibition] BLK, FYN, SYK.
CD22 inhibits (-) and is acted on by [activation, catalysis, inhibition] LYN.
CD22 is acted on by [activation, same complex, same reaction, shared input] CD79A, CD79B.
CD22 is acted on by [expression control] MEF2C, POU2F2.
CD22 is functionally linked, without direction, to [same complex, same reaction, shared input] IGHD, IGHM, IGHV, IGHV1-2, IGHV1-46, IGHV1-69, IGHV2-5, IGHV2-70, IGHV3-11, IGHV3-13, IGHV3-23, IGHV3-30, IGHV3-33, IGHV3-48, IGHV3-53, IGHV3-7, IGHV3-9, IGHV4-34, IGHV4-39, IGHV4-59, IGHV7-81, IGKC, IGKV1-12, IGKV1-16, IGKV1-17, IGKV1-33, IGKV1-39, IGKV1-5, IGKV1D-12, IGKV1D-16, IGKV2-29, IGKV2-30, IGKV2D-28, IGKV2D-30, IGKV2D-40, IGKV3-11, IGKV3-15, IGKV3-20, IGKV3D-20, IGKV4-1, IGKV5-2, IGLC1, IGLC2, IGLC3, IGLC6, IGLC7, IGLV, IGLV1-40, IGLV1-44, IGLV1-47, IGLV1-51, IGLV2-11, IGLV2-14, IGLV2-23, IGLV2-8, IGLV3-1, IGLV3-19, IGLV3-21, IGLV3-25, IGLV3-27, IGLV6-57, IGLV7-43.